A KEGG ortholog group

## Pathways
  Peroxisome - yeast (map04149)

This ortholog is peroxisomal membrane protein 17.
KEGG ortholog K28902
Symbol: PEX17
